5 reactions in ModelSEED biochemistry, ordered through shared intermediates.

1. rxn02288 | Uroporphyrinogen-III carboxy-lyase | 4 H+ + UroporphyrinogenIII => 4 CO2 + CoproporphyrinogenIII | EC 4.1.1.37
2. rxn02303 | Coproporphyrinogen:oxygen oxidoreductase(decarboxylating) | O2 + 2 H+ + CoproporphyrinogenIII => 2 H2O + 2 CO2 + ProtoporphyrinogenIX | EC 1.3.3.3
3. rxn02304 | protoporphyrinogen-IX:oxygen oxidoreductase | 3 O2 + 2 ProtoporphyrinogenIX <=> 6 H2O + 2 Protoporphyrin | EC 1.3.3.4
4. rxn00224 | protoheme ferro-lyase (protoporphyrin-forming) | Protoporphyrin + Fe+2 <=> Heme + 2 H+ | EC 4.99.1.1
5. rxn20627 | protoporphyrinogen oxidase | 3 O2 + ProtoporphyrinogenIX <=> 3 H2O2 + Protoporphyrin | EC 1.3.3.4

Name of this MetaCyc pathway: heme b biosynthesis I (aerobic)
Classes: Heme b Biosynthesis; Heme Biosynthesis; Porphyrin Compound Biosynthesis; Cofactor, Prosthetic Group, Electron Carrier, and Vitamin Biosynthesis
Contained in: superpathway of heme b biosynthesis from uroporphyrinogen-III; superpathway of b heme biosynthesis from glycine; superpathay of heme b biosynthesis from glutamate